# Dolabradiene
KEGG compound C22008
Also called: (4aS,4bR,7S,8aR,10aS)-7-Ethenyl-4b,7,10a-trimethyl-1-methylidenetetradecahydrophenanthrene

## Properties
* Formula: C20H32
* Exact mass: 272.2504
* Mol weight: 272.4681

## Reactions
* Dolabradiene + Oxygen + [Reduced NADPH---hemoprotein reductase] <=> 15,16-Epoxydolabrene + H2O + [Oxidized NADPH---hemoprotein reductase] (R12224, EC 1.14.14.159)
* ent-Copalyl diphosphate <=> Dolabradiene + Diphosphate (R12258, EC 4.2.3.196)

## Cross-references
* PubChem: 384585068
